indole-3-acetate inactivation III

Organisms with evidence: Vicia faba
Source: PlantCyc 17.0

Reactions in order:
1. (indol-3-yl)acetate + L-aspartate + ATP => H+ + (indol-3-yl)acetyl-L-aspartate + AMP + pyrophosphate (EC 6.3; RXN-2946)
   enzyme: indole-3-acetyl-aspartate synthetase [Arabidopsis thaliana], encoded by AT1G28130; evidence: PMID 15659623. Note: By conjugating amino acids to the potent phytohormone, indole-3-acetic acid (IAA), this enzyme helps to reduce the level of free auxin available in cells. GH3.17 can use a wide variety of amino acids as substrates in vitro, but the exact reactions catalyzed by this enzyme in vivo remain unknown.
   enzyme: indole-3-acetyl-aspartate synthetase [Arabidopsis thaliana], encoded by AT2G23170; evidence: PMID 15659623. Note: By conjugating amino acids to the potent phytohormone, indole-3-acetic acid (IAA), this enzyme helps to reduce the level of free auxin available in cells. GH3.2 can use a wide variety of amino acids as substrates and it can also act on indole-3-butyric acid in vitro, but the exact reactions catalyzed by this enzyme in vivo remain unknown.
   enzyme: indole-3-acetyl-aspartate synthetase [Arabidopsis thaliana], encoded by AT4G27260; evidence: PMID 15659623. Note: By conjugating amino acids to the potent phytohormone, indole-3-acetic acid (IAA), this enzyme helps to reduce the level of free auxin available in cells. GH3.5 can use a wide variety of amino acids as substrates and it can also act on indole-3-butyric acid in vitro, but the exact reactions catalyzed by this enzyme in vivo remain unknown.
   enzyme: indole-3-acetyl-aspartate synthetase [Arabidopsis thaliana], encoded by AT5G54510; evidence: PMID 15659623. Note: By conjugating amino acids to the potent phytohormone, indole-3-acetic acid (IAA), this enzyme helps to reduce the level of free auxin available in cells. GH3.6 can use a wide variety of amino acids as substrates and it can also act on indole-3-butyric acid in vitro, but the exact reactions catalyzed by this enzyme in vivo remain unknown.
   enzyme: indole-3-acetyl-aspatate synthetase [Arabidopsis thaliana], encoded by AT1G59500; evidence: PMID 15659623. Note: By conjugating amino acids to the potent phytohormone, indole-3-acetic acid (IAA), this enzyme helps to reduce the level of free auxin available in cells. GH3.4 can use a wide variety of amino acids as substrates and it can also act on indole-3-butyric acid in vitro, but the exact reactions catalyzed by this enzyme in vivo remain unknown.
   enzyme: indole-3-acetyl-asparate synthetase [Arabidopsis thaliana], encoded by AT4G37390; evidence: PMID 15659623. Note: By conjugating amino acids to the potent phytohormone, indole-3-acetic acid (IAA), this enzyme helps to reduce the level of free auxin available in cells. GH3.2 can use a wide variety of amino acids as substrates and it can also act on indole-3-butyric acid in vitro, but the exact reactions catalyzed by this enzyme in vivo remain unknown.
2. (indol-3-yl)acetyl-L-aspartate => (2-oxindol-3-yl)acetyl-L-aspartate (RXN-3184)
   no enzyme is linked to this step in the database
3. (2-oxindol-3-yl)acetyl-L-aspartate => (3-hydroxy-2-oxindol-3-yl)acetyl-L-aspartate (RXN-3201)
   no enzyme is linked to this step in the database
4. (3-hydroxy-2-oxindol-3-yl)acetyl-L-aspartate + UDP-α-D-glucose => 3-(O-β-glucosyl)-(2-oxindol-3-yl)acetyl-L-aspartate + UDP + H+ (EC 2.4.1; RXN-3202)
   no enzyme is linked to this step in the database

Genes (6): AT1G28130, AT2G23170, AT4G27260, AT5G54510, AT1G59500, AT4G37390

Identifier: PWY-1981
Pathway class: Indole-3-acetate Inactivation
Expected taxonomic range: Magnoliopsida

Summary:
The plant hormone indole-3-acetic acid (IAA) can be degraded (inactivated) via either decarboxylative or non-decarboxylative oxidation. Decarboxylative oxidation involves plant peroxidase. The pathway and role of decarboxylative oxidation in IAA metabolism in higher plants are not clear. Studies in varies plants on non-decarboxylative oxidation suggest it is the major catabolic route of IAA. Different plant species however employs different initial steps in non-decarboxylative oxidation. Maize readily oxidizes free IAA whereas hybrid aspen oxidizes aspartic acid-conjugated IAA (IAA-asp). Arabidopsis, on the other hand, oxidizes both free IAA and IAA-asp. These representative pathways are curated separately in the Metacyc database. The degradation pathway in broad bean (Vicia faba) differs from that in hybrid aspen. Following oxidation of IAA-asp at the C2 position, 2-oxindole-3-acetyl-asp is further metabolized by hydroxylation and glucosylation instead of being hydrolyzed to 2-oxindole-acetic acid. From the seedling feeding experiment it was suggested that reaction 1 through 3 occurs in both cotyledons and roots, whereas reaction 4 occurs only in the cotyledons. The end product, 3-(O-β-glucosyl)-2-indolone-3-acetyl-asp is transported from the cotyledons to the roots. No enzyme or gene information is available for the pathway.
